Drug: Amedalin hydrochloride (USAN)
KEGG drug D02891

Properties
  Formula: C19H22N2O. HCl
  Exact mass: 330.1499
  Mol weight: 330.85

Efficacy
  Antidepressant

Cross-references
  CAS: 22232-73-1
  PubChem: 17397048
  LigandBox: D02891
  NIKKAJI: J244.600F
